bilirubin oxidase
Rhea reaction RHEA:20980

Enzyme classification: EC 1.3.3.5, bilirubin oxidase
Equation: 2 (4Z,15Z)-bilirubin IXalpha + O2 = 2 biliverdin IXalpha + 2 H2O
Left side:
- 2 x (4Z,15Z)-bilirubin IXalpha [bilirubin(2−)]: CHEBI:57977; formula C33H34N4O6, charge -2; SMILES C=CC1=C(C)/C(=C/c2[nH]c(Cc3[nH]c(/C=C4\NC(=O)C(C)=C4C=C)c(C)c3CCC(=O)[O-])c(CCC(=O)[O-])c2C)NC1=O
- O2 [dioxygen]: CHEBI:15379; formula O2, charge 0; SMILES O=O
Right side:
- 2 x biliverdin IXalpha [biliverdin(2−)]: CHEBI:57991; formula C33H32N4O6, charge -2; SMILES C=CC1=C(C)/C(=C/C2=N/C(=C\c3[nH]c(/C=C4\NC(=O)C(C)=C4C=C)c(C)c3CCC(=O)[O-])C(CCC(=O)[O-])=C2C)NC1=O
- 2 x H2O [water]: CHEBI:15377; formula H2O, charge 0; SMILES O
Reaction SMILES (left to right): C=CC1=C(C)/C(=C/C2=C(C)C(CCC(=O)[O-])=C(CC3=C(CCC(=O)[O-])C(C)=C(/C=C4\NC(=O)C(C)=C4C=C)N3)N2)NC1=O.C=CC1=C(C)/C(=C/C2=C(C)C(CCC(=O)[O-])=C(CC3=C(CCC(=O)[O-])C(C)=C(/C=C4\NC(=O)C(C)=C4C=C)N3)N2)NC1=O.O=O>>C=CC1=C(C)/C(=C/C2=N/C(=C\C3=C(CCC(=O)[O-])C(C)=C(/C=C4\NC(=O)C(C)=C4C=C)N3)C(CCC(=O)[O-])=C2C)NC1=O.C=CC1=C(C)/C(=C/C2=N/C(=C\C3=C(CCC(=O)[O-])C(C)=C(/C=C4\NC(=O)C(C)=C4C=C)N3)C(CCC(=O)[O-])=C2C)NC1=O.[H]O[H].[H]O[H]
Status: approved, chemically balanced.
Gene Ontology function: GO:0047705 bilirubin oxidase activity
Cross-references: MetaCyc BILIRUBIN-OXIDASE-RXN; KEGG R02394

Enzymes curated in Swiss-Prot (2 proteins, 2 organisms):
- Bacillus subtilis (strain 168): cotA, Laccase (P07788; experimental; PMID:16391148, PMID:33618226)
- Albifimbria verrucaria (Myrothecium leaf spot and pod blight fungus) (Myrothecium verrucaria): Bilirubin oxidase (Q12737)

Literature: PMID:8360171, PMID:21544308, PMID:20606269
